Plastoquinol-9 (cpd16503) in ModelSEED biochemistry

formula C53H82O2, charge 0, mass 750.0; SMILES CC(C)=CCC/C(C)=C/CC/C(C)=C/CC/C(C)=C/CC/C(C)=C/CC/C(C)=C/CC/C(C)=C/CC/C(C)=C/CC/C(C)=C/Cc1cc(O)c(C)c(C)c1O; InChIKey IJBLJLREWPLEPB-IQSNHBBHSA-N

Synonyms: (all-E)-2,3-dimethyl-5-(3,7,11,15,19,23,27,31,35-nonamethyl-2,6,10,14,18,22,26,30,34-hexatricontanonaenyl)-1,4-benzenediol; 2,3-dimethyl-5-[(2E,6E,10E,14E,18E,22E,26E,30E)-3,7,11,15,19,23,27,31,35-nonamethylhexatriaconta-2,6,10,14,18,22,26,30,34-nonaen-1-yl]benzene-1,4-diol; PQ; Plastoquinol A; Plastoquinols; plastoquinol

KEGG C16695; MetaCyc CPD-12829, PLASTOQUINOL-1, Plastoquinols; ChEBI 28026

Formed in:
- 2 H2O + 2 Plastoquinone A + 4 hn <=> O2 + 2 Plastoquinol-9 (rxn20632, EC 1.10.3.9)
- H+ + Plastoquinone A + NADH-P-OR-NOP <=> Plastoquinol-9 + NAD-P-OR-NOP (rxn22764, EC 1.6.5.2)
- 2 H+ + Plastoquinone A + 2 e- <=> Plastoquinol-9 (rxn23078)
- S-Adenosyl-L-methionine + 2-Methyl-6-solanyl-1,4-benzoquinol <=> S-Adenosyl-homocysteine + H+ + Plastoquinol-9 (rxn23805, EC 2.1.1.-)
- 15-cis-Phytoene + Plastoquinone A <=> Plastoquinol-9 + 15,9'-dicis-phytofluene (rxn28892, EC 1.3.5.5)
- Plastoquinone A + 15,9'-dicis-phytofluene <=> Plastoquinol-9 + 9,15,9'-tricis-zeta-Carotene (rxn28894, EC 1.3.5.5)
- NADPH + H+ + Plastoquinone A <=> NADP + Plastoquinol-9 (rxn36824, EC 1.6.5.2)
- NADH + H+ + Plastoquinone A <=> NAD + Plastoquinol-9 (rxn36825, EC 1.6.5.2)
- Plastoquinol-9 [inside] <=> Plastoquinol-9 [outside] (rxn39255)
- 4 H+ [inside] + Plastoquinone A [inside] + 2 e- [inside] <=> 2 H+ [outside] + Plastoquinol-9 [inside] (rxn40737)
- 2 H2O + 2 Plastoquinone A + 4 Sulfur-Acceptors <=> O2 + 2 Plastoquinol-9 (rxn49938)
- 6 H+ [outside] + Plastoquinone A [inside] + 2 Reduced-ferredoxins [outside] <=> 4 H+ [inside] + Plastoquinol-9 [inside] + 2 Oxidized-ferredoxins [outside] (rxn57667)
- NADH [outside] + H+ [outside] + Plastoquinone A [inside] <=> NAD [outside] + Plastoquinol-9 [inside] (rxn58393)
- 2 H+ [inside] + Plastoquinone A [outside] + 2 e- [outside] <=> Plastoquinol-9 [outside] (rxn59159)
- 2 H+ [outside] + Plastoquinone A [inside] + 2 e- [inside] <=> Plastoquinol-9 [inside] (rxn59201)
Consumed in:
- 2 Oxidized plastocyanin + Plastoquinol-9 <=> 2 H+ + Plastoquinone A + 2 Reduced plastocyanin (rxn12059, EC 1.10.9.1)
- Plastoquinol-9 + 2 Oxidized-Plastocyanins <=> 2 H+ + Plastoquinone A + 2 Plastocyanin-Reduced (rxn20595, EC 1.10.9.1, 1.10.99.1)
- 2 Plastoquinol-9 + 9,15,9'-tricis-zeta-Carotene => 15-cis-Phytoene + 2 Plastoquinone A (rxn21666, EC 1.3.5.5)
- Plastoquinol-9 + 15,9'-dicis-Phytofluene => 15-cis-Phytoene + Plastoquinone A (rxn22681)
- Plastoquinol-9 + 9,15,9'-tricis-zeta-Carotene => Plastoquinone A + 15,9'-dicis-Phytofluene (rxn22683)
- Echinenone + 2 Plastoquinol-9 => H2O + beta-Carotene + 2 Plastoquinone A (rxn44810)
- O2 [inside] + 4 H+ [inside] + 2 Plastoquinol-9 [inside] <=> 2 H2O [inside] + 4 H+ [outside] + 2 Plastoquinone A [inside] + hn [inside] (rxn46370, EC 1.10.3.9)
- Plastoquinol-9 + Acceptor <=> Plastoquinone A + Donor-H2 (rxn47529)
- 2 H+ [outside] + Plastoquinol-9 [inside] + 2 Oxidized-Plastocyanins [inside] <=> 4 H+ [inside] + Plastoquinone A [inside] + 2 Plastocyanin-Reduced [inside] (rxn47815, EC 7.1.1.f)
- 2 H+ [outside] + Plastoquinol-9 [inside] + 2 an oxidized cytochrome c6 [inside] <=> 4 H+ [inside] + Plastoquinone A [inside] + 2 a reduced cytochrome c6 [inside] (rxn57466)
- O2 [outside] + 4 H+ [outside] + 2 Plastoquinol-9 [inside] => 2 H2O [outside] + 4 H+ [inside] + 2 Plastoquinone A [inside] (rxn58025)
- O2 [inside] + 4 H+ [inside] + 2 Plastoquinol-9 [inside] => 2 H2O [inside] + 4 H+ [outside] + 2 Plastoquinone A [inside] (rxn58081)
- Fumarate [outside] + Plastoquinol-9 [inside] => Succinate [outside] + Plastoquinone A [inside] (rxn58766)
- Plastoquinol-9 [inside] + Oxidized-Plastocyanins [outside] <=> H+ [inside] + H+ [outside] + Plastocyanin-Reduced [outside] + a semiplastoquinone [inside] (rxn59371)